One subsystem of OptFlux repository model iCA1273, a genome-scale metabolic model of an organism that the file does not name: 12 reactions and 13 genes.

1. S adenosylhomocysteine nucleosidase, EC 3.2.2.9
   S Adenosyl L homocysteine + H2O → Adenine + S Ribosyl L homocysteine  (cytosol)
   Genes: ECW_m0156

2. S ribosylhomocysteine cleavage enzyme, EC 4.4.1.21
   S Ribosyl L homocysteine → 4 5 dihydroxy 2 3 pentanedione + L Homocysteine  (cytosol)
   Genes: ECW_m2885

3. 4 5 dihydroxy 2 3 pentanedione cyclization spontaneous
   4 5 dihydroxy 2 3 pentanedione → H2O + 4 hydroxy 5 methyl 3 2H furanone  (cytosol)
   Genes: none (spontaneous)

4. methionine synthase, EC 2.1.1.13
   5 Methyltetrahydrofolate + L Homocysteine → H+ + L Methionine + 5 6 7 8 Tetrahydrofolate  (cytosol)
   Genes: ECW_m4378 or ECW_m4131

5. methionine adenosyltransferase, EC 2.5.1.6
   ATP + H2O + L Methionine → S Adenosyl L methionine + Phosphate + Diphosphate  (cytosol)
   Genes: ECW_m3200

6. methionine oxidation spontaneous
   Hydrogen peroxide + L Methionine → H2O + L Methionine Sulfoxide  (cytosol)
   Genes: none (spontaneous)

7. L methionine S oxide reductase, EC 1.8.4.13, 1.8.4.14
   L Methionine Sulfoxide + Reduced thioredoxin → H2O + L Methionine + Oxidized thioredoxin  (cytosol)
   Genes: (ECW_m4582 and ECW_m2811) or (ECW_m4582 and ECW_m4079)

8. methionine oxidation 2 spontaneous
   Hydrogen peroxide + L Methionine → H2O + L methionine R sulfoxide  (cytosol)
   Genes: none (spontaneous)

9. L methionine R sulfoxide reductase, EC 1.8.4.14
   L methionine R sulfoxide + Reduced thioredoxin → H2O + L Methionine + Oxidized thioredoxin  (cytosol)
   Genes: (ECW_m1947 and ECW_m2811) or (ECW_m1947 and ECW_m4079)

10. homoserine O succinyltransferase, EC 2.3.1.46
   L Homoserine + Succinyl CoA → CoA + O Succinyl L homoserine  (cytosol)
   Genes: ECW_m4372

11. O succinylhomoserine lyase L cysteine, EC 2.5.1.48
   L Cysteine + O Succinyl L homoserine → L Cystathionine + H+ + Succinate  (cytosol)
   Genes: ECW_m4296

12. cystathionine b lyase, EC 4.4.1.8
   L Cystathionine + H2O → L Homocysteine + Ammonium + Pyruvate  (cytosol)
   Genes: ECW_m1788 or ECW_m3279

Genes: ECW_m0156, ECW_m1788, ECW_m3279, ECW_m4372, ECW_m3200, ECW_m4378, ECW_m4131, ECW_m4582, ECW_m2811, ECW_m4079, ECW_m1947, ECW_m2885, ECW_m4296

Subsystem: Methionine Metabolism